# arecoline
Type: natural product

Targets:
1. M1 receptor [CHRM1] (agonist, full agonist; pKi 5.7; human; PMID 7620715, 9224827, 32717485)
2. M1 receptor [Chrm1] (agonist, partial agonist; pKi 5.3; rat; PMID 2537406)
3. M2 receptor [CHRM2] (agonist, full agonist; pKi 5.2; human; PMID 7620715, 9224827, 32717485)
4. M3 receptor [CHRM3] (agonist, full agonist; pKi 5.4; human; PMID 7620715, 9224827, 32717485)
5. M4 receptor [CHRM4] (agonist, full agonist; pKi 5.5; human; PMID 7620715, 9224827, 32717485)
6. M5 receptor [CHRM5] (agonist, non-selective; human; PMID 7620715, 32717485)